Pathway: 7,8-dihydroneopterin triphosphate biosynthesis
Organism: Burkholderia mallei (strain ATCC 23344)

Class: Cofactor biosynthesis

Sub-pathway: 7,8-dihydroneopterin triphosphate from GTP
Step 1 of 1: GTP cyclohydrolase FolE2, gene folE2 (BMAA0331), UniProt Q62DU0, EC 3.5.4.16
  GTP + H2O = 7,8-dihydroneopterin 3'-triphosphate + formate + H(+) [RHEA:17473]
  Function: Converts GTP to 7,8-dihydroneopterin triphosphate.
  Evidence for the pathway: by sequence model
